Pathway: Inflammatory mediator regulation of TRP channels - Homo sapiens (human)
KEGG pathway hsa04750
Organism: Homo sapiens (human) (Eukaryotes > Animals > Mammals > Primates)
Class: Organismal Systems > Sensory system

The TRP channels that exhibit a unique response to temperature have been given the name thermo-TRPs. Among all thermo- TRP channels, TRPV1-4, TRPM8, and TRPA1 are expressed in subsets of nociceptive dorsal root ganglion (DRG) neuron cell bodies including their peripheral and central projections. These channels can be modulated indirectly by inflammatory mediators such as PGE2, bradykinin, ATP, NGF, and proinflammatory cytokines that are generated during tissue injury. While the noxious heat receptor TRPV1 is sensitized (that is, their excitability can be increased) by post-translational modifications upon activation of G-protein coupled receptors (GPCRs) or tyrosine kinase receptors, the receptors for inflammatory mediators, the same action appears to mainly desensitize TRPM8, the main somatic innocuous cold sensor. This aforementioned sensitization could allow the receptor to become active at body temperature, so it not only contributes toward thermal hypersensitivity but also is possibly a substrate for ongoing persistent pain.

[Interactions and regulation]
  Prostaglandin E2 activates PTGER2/PTGER4.
  PTGER2/PTGER4 activates GNAS.
  GNAS activates ADCY1 group (ADCY1, ADCY2, ADCY3, ADCY5, ADCY6, ADCY7, ADCY8, ADCY9, ADCY4).
  ADCY1 group activates 3',5'-Cyclic AMP.
  3',5'-Cyclic AMP activates PRKACA/PRKACB/PRKACG.
  PRKACA/PRKACB/PRKACG activates TRPV1 by phosphorylation.
  PRKACA/PRKACB/PRKACG indirectly activates TRPV4.
  PRKACA/PRKACB/PRKACG indirectly inhibits TRPM8.
  Serotonin activates HTR2A/HTR2B/HTR2C.
  HTR2A/HTR2B/HTR2C activates GNAQ.
  GNAQ activates PLA2G4B group (PLA2G4B, PLA2G4E, PLA2G4F, PLA2G4D, PLA2G4A, PLA2G6, PLA2G4C, JMJD7-PLA2G4B) and PLCB1 group (PLCB1, PLCB2, PLCB3, PLCB4).
  PLA2G4B group activates Arachidonate.
  PLCB1 group activates D-myo-Inositol 1,4,5-trisphosphate and Diacylglycerol.
  D-myo-Inositol 1,4,5-trisphosphate activates ITPR1/ITPR2/ITPR3.
  Diacylglycerol activates PRKCE.
  PRKCE activates PPP1CA/PPP1CB/PPP1CC and TRPV1.
  PRKCE activates TRPA1 by phosphorylation.
  PPP1CA/PPP1CB/PPP1CC inhibits TRPM8 by dephosphorylation.
  KNG1 activates BDKRB1/BDKRB2.
  BDKRB1/BDKRB2 activates GNAQ.
  PLA2G4B group activates Arachidonate/(5Z,7E,9E,14Z,17Z)-Icosapentaenoate and Lysophospholipid.
  Arachidonate/(5Z,7E,9E,14Z,17Z)-Icosapentaenoate inhibits TRPM8.
  Lysophospholipid activates TRPM8.
  5,6-EET/8,9-EET activates TRPV4.
  F2RL1 activates GNAQ.
  Diacylglycerol activates PRKCA group (PRKCA, PRKCB, PRKCD, PRKCE, PRKCG, PRKCH, PRKCQ).
  PRKCA group activates TRPV4 by phosphorylation.
  Histamine activates HRH1.
  HRH1 activates GNAQ.
  ATP activates P2RY2.
  P2RY2 activates GNAQ.
  Calcium cation activates PRKCE and TRPA1.
  12(S)-HPETE activates TRPV1.
  H+ activates TRPV1 and ASIC2 group (ASIC2, ASIC1, ASIC5, ASIC4, ASIC3).
  Calcium cation activates TRPV1 and CALML6 group (CALML6, CALML5, CALM1, CALM2, CALM3, CALML3, CALML4).
  CALML6 group activates CAMK2A group (CAMK2A, CAMK2B, CAMK2D, CAMK2G).
  CAMK2A group activates TRPV1 by phosphorylation.
  Capsaicin activates TRPV1.
  12(S)-HPETE/15(S)-HPETE/5(S)-HETE activates TRPV1.
  Phorbol activates TRPV4.
  IL1B activates IL1R1/IL1RAP.
  IL1R1/IL1RAP indirectly activates MAP2K3/MAP2K6.
  MAP2K3/MAP2K6 activates MAPK14 group (MAPK14, MAPK8, MAPK11, MAPK9, MAPK10, MAPK13, MAPK12).
  MAPK14 group indirectly activates TRPV1.
  Resiniferatoxin activates TRPV1.
  N-Arachidonyldopamine activates TRPV1.
  Anandamide activates TRPV1.
  Ethanol activates TRPV1.
  IGF1 activates TRPV2.
  (-)-Menthol activates TRPM8.
  Icilin activates TRPM8.
  1,8-Cineole activates TRPM8.
  Cinnamaldehyde activates TRPA1.
  Allyl isothiocyanate activates TRPA1.
  Allicin activates TRPA1.
  NGF activates NTRK1.
  NTRK1 activates PLCG1/PLCG2 and PIK3CA group (PIK3CA, PIK3CB, PIK3CD, PIK3R1, PIK3R2, PIK3R3).
  PIK3CA group activates PRKCD.
  PRKCD activates SRC.
  SRC activates TRPV1 by phosphorylation.
  TRPV1 indirectly activates TRPV1.
  PLCG1/PLCG2 activates Diacylglycerol and D-myo-Inositol 1,4,5-trisphosphate.
  PRKCE activates TRPV1 by phosphorylation.
  (+)-Camphor/(-)-Camphor activates TRPV3.
  2-Aminoethyl diphenylborinate activates TRPV3.
  Icilin activates TRPA1.

[Genes]
  PLA2G4B (100137049): phospholipase A2 group IVB [K16342; EC 3.1.1.4]
  ADCY1 (107): adenylate cyclase 1 [K08041; EC 4.6.1.1]
  ADCY2 (108): adenylate cyclase 2 [K08042; EC 4.6.1.1]
  ADCY3 (109): adenylate cyclase 3 [K08043; EC 4.6.1.1]
  P3R3URF-PIK3R3 (110117499): P3R3URF-PIK3R3 readthrough [K02649]
  ADCY5 (111): adenylate cyclase 5 [K08045; EC 4.6.1.1]
  ADCY6 (112): adenylate cyclase 6 [K08046; EC 4.6.1.1]
  ADCY7 (113): adenylate cyclase 7 [K08047; EC 4.6.1.1]
  ADCY8 (114): adenylate cyclase 8 [K08048; EC 4.6.1.1]
  ADCY9 (115): adenylate cyclase 9 [K08049; EC 4.6.1.1]
  PLA2G4E (123745): phospholipase A2 group IVE [K16342; EC 3.1.1.4]
  MAPK14 (1432): mitogen-activated protein kinase 14 [K04441; EC 2.7.11.24]
  CYP2J2 (1573): cytochrome P450 family 2 subfamily J member 2 [K07418; EC 1.14.14.1, 1.14.14.73, 1.14.14.74, 1.14.14.75]
  TRPV3 (162514): transient receptor potential cation channel subfamily V member 3 [K04972]
  CALML6 (163688): calmodulin like 6 [K02183]
  ADCY4 (196883): adenylate cyclase 4 [K08044; EC 4.6.1.1]
  F2RL1 (2150): F2R like trypsin receptor 1 [K04234]
  PLCB1 (23236): phospholipase C beta 1 [K05858; EC 3.1.4.11]
  ALOX12 (239): arachidonate 12-lipoxygenase, 12S type [K00458; EC 1.13.11.31]
  PLA2G4F (255189): phospholipase A2 group IVF [K16342; EC 3.1.1.4]
  GNAQ (2776): G protein subunit alpha q [K04634]
  GNAS (2778): GNAS complex locus [K04632]
  PLA2G4D (283748): phospholipase A2 group IVD [K16342; EC 3.1.1.4]
  HRH1 (3269): histamine receptor H1 [K04149]
  HTR2A (3356): 5-hydroxytryptamine receptor 2A [K04157]
  HTR2B (3357): 5-hydroxytryptamine receptor 2B [K04157]
  HTR2C (3358): 5-hydroxytryptamine receptor 2C [K04157]
  IGF1 (3479): insulin like growth factor 1 [K05459]
  IL1B (3553): interleukin 1 beta [K04519]
  IL1R1 (3554): interleukin 1 receptor type 1 [K04386]
  IL1RAP (3556): interleukin 1 receptor accessory protein [K04723]
  ITPR1 (3708): inositol 1,4,5-trisphosphate receptor type 1 [K04958]
  ITPR2 (3709): inositol 1,4,5-trisphosphate receptor type 2 [K04959]
  ITPR3 (3710): inositol 1,4,5-trisphosphate receptor type 3 [K04960]
  KNG1 (3827): kininogen 1 [K03898]
  ASIC2 (40): acid sensing ion channel subunit 2 [K04828]
  ASIC1 (41): acid sensing ion channel subunit 1 [K04829]
  NGF (4803): nerve growth factor [K02582]
  NTRK1 (4914): neurotrophic receptor tyrosine kinase 1 [K03176; EC 2.7.10.1]
  P2RY2 (5029): purinergic receptor P2Y2 [K04269]
  TRPV2 (51393): transient receptor potential cation channel subfamily V member 2 [K04971]
  ASIC5 (51802): acid sensing ion channel subunit family member 5 [K04832]
  CALML5 (51806): calmodulin like 5 [K02183]
  PIK3CA (5290): phosphatidylinositol-4,5-bisphosphate 3-kinase catalytic subunit alpha [K00922; EC 2.7.1.153]
  PIK3CB (5291): phosphatidylinositol-4,5-bisphosphate 3-kinase catalytic subunit beta [K00922; EC 2.7.1.153]
  PIK3CD (5293): phosphatidylinositol-4,5-bisphosphate 3-kinase catalytic subunit delta [K00922; EC 2.7.1.153]
  PIK3R1 (5295): phosphoinositide-3-kinase regulatory subunit 1 [K02649]
  PIK3R2 (5296): phosphoinositide-3-kinase regulatory subunit 2 [K02649]
  PLA2G4A (5321): phospholipase A2 group IVA [K16342; EC 3.1.1.4]
  PLCB2 (5330): phospholipase C beta 2 [K05858; EC 3.1.4.11]
  PLCB3 (5331): phospholipase C beta 3 [K05858; EC 3.1.4.11]
  PLCB4 (5332): phospholipase C beta 4 [K05858; EC 3.1.4.11]
  PLCG1 (5335): phospholipase C gamma 1 [K01116; EC 3.1.4.11]
  PLCG2 (5336): phospholipase C gamma 2 [K05859; EC 3.1.4.11]
  PPP1CA (5499): protein phosphatase 1 catalytic subunit alpha [K06269; EC 3.1.3.16]
  PPP1CB (5500): protein phosphatase 1 catalytic subunit beta [K06269; EC 3.1.3.16]
  PPP1CC (5501): protein phosphatase 1 catalytic subunit gamma [K06269; EC 3.1.3.16]
  ASIC4 (55515): acid sensing ion channel subunit family member 4 [K04831]
  PRKACA (5566): protein kinase cAMP-activated catalytic subunit alpha [K04345; EC 2.7.11.11]
  PRKACB (5567): protein kinase cAMP-activated catalytic subunit beta [K04345; EC 2.7.11.11]
  PRKACG (5568): protein kinase cAMP-activated catalytic subunit gamma [K04345; EC 2.7.11.11]
  PRKCA (5578): protein kinase C alpha [K02677; EC 2.7.11.13]
  PRKCB (5579): protein kinase C beta [K02677, K19662; EC 2.7.11.13, 2.7.11.13]
  PRKCD (5580): protein kinase C delta [K06068; EC 2.7.11.13]
  PRKCE (5581): protein kinase C epsilon [K06068, K18050; EC 2.7.11.13, 2.7.11.13]
  PRKCG (5582): protein kinase C gamma [K02677, K19663; EC 2.7.11.13, 2.7.11.13]
  PRKCH (5583): protein kinase C eta [K06068, K18051; EC 2.7.11.13, 2.7.11.13]
  PRKCQ (5588): protein kinase C theta [K06068, K18052; EC 2.7.11.13, 2.7.11.13]
  MAPK8 (5599): mitogen-activated protein kinase 8 [K04440; EC 2.7.11.24]
  MAPK11 (5600): mitogen-activated protein kinase 11 [K04441; EC 2.7.11.24]
  MAPK9 (5601): mitogen-activated protein kinase 9 [K04440; EC 2.7.11.24]
  MAPK10 (5602): mitogen-activated protein kinase 10 [K04440; EC 2.7.11.24]
  MAPK13 (5603): mitogen-activated protein kinase 13 [K04441; EC 2.7.11.24]
  MAP2K3 (5606): mitogen-activated protein kinase kinase 3 [K04432; EC 2.7.12.2]
  MAP2K6 (5608): mitogen-activated protein kinase kinase 6 [K04433; EC 2.7.12.2]
  PTGER2 (5732): prostaglandin E receptor 2 [K04259]
  PTGER4 (5734): prostaglandin E receptor 4 [K04261]
  TRPV4 (59341): transient receptor potential cation channel subfamily V member 4 [K04973]
  BDKRB1 (623): bradykinin receptor B1 [K03915]
  BDKRB2 (624): bradykinin receptor B2 [K03916]
  MAPK12 (6300): mitogen-activated protein kinase 12 [K04441; EC 2.7.11.24]
  SRC (6714): SRC proto-oncogene, non-receptor tyrosine kinase [K05704; EC 2.7.10.2]
  TRPV1 (7442): transient receptor potential cation channel subfamily V member 1 [K05222]
  TRPM8 (79054): transient receptor potential cation channel subfamily M member 8 [K04983]
  CALM1 (801): calmodulin 1 [K02183]
  CALM2 (805): calmodulin 2 [K02183]
  CALM3 (808): calmodulin 3 [K02183]
  CALML3 (810): calmodulin like 3 [K02183]
  CAMK2A (815): calcium/calmodulin dependent protein kinase II alpha [K04515; EC 2.7.11.17]
  CAMK2B (816): calcium/calmodulin dependent protein kinase II beta [K04515; EC 2.7.11.17]
  CAMK2D (817): calcium/calmodulin dependent protein kinase II delta [K04515; EC 2.7.11.17]
  CAMK2G (818): calcium/calmodulin dependent protein kinase II gamma [K04515; EC 2.7.11.17]
  PLA2G6 (8398): phospholipase A2 group VI [K16343; EC 3.1.1.4]
  PIK3R3 (8503): phosphoinositide-3-kinase regulatory subunit 3 [K02649]
  PLA2G4C (8605): phospholipase A2 group IVC [K16342; EC 3.1.1.4]
  JMJD7-PLA2G4B (8681): JMJD7-PLA2G4B readthrough [K16342; EC 3.1.1.4]
  TRPA1 (8989): transient receptor potential cation channel subfamily A member 1 [K04984]
  CALML4 (91860): calmodulin like 4 [K02183]
  ASIC3 (9311): acid sensing ion channel subunit 3 [K04830]

[Compounds on the reference map, across all species]
ATP; Calcium cation; H+; Diacylglycerol; Arachidonate; Histamine; (-)-Menthol; Ethanol; 3',5'-Cyclic AMP; Prostaglandin E2; Serotonin; (+)-Camphor; (-)-Camphor; Cinnamaldehyde; D-myo-Inositol 1,4,5-trisphosphate; Sodium cation; Leukotriene B4; (15S)-15-Hydroxy-5,8,11-cis-13-trans-eicosatetraenoate; 5(S)-HETE; 12(S)-HPETE; 15(S)-HPETE; Lysophospholipid; Capsaicin; Allicin; Phorbol; Resiniferatoxin; 1,8-Cineole; Anandamide; (5Z,7E,9E,14Z,17Z)-Icosapentaenoate; N-Arachidonyldopamine; 5,6-EET; 8,9-EET; Allyl isothiocyanate; Icilin; 2-Aminoethyl diphenylborinate

[Drugs]
  Astemizole (JAN/USP/INN); Loratadine (JAN/USP/INN); Misoprostol (JAN/USP/INN); Promethazine hydrochloride (JP18/USP); Promethazine (JAN/INN); Terfenadine (JAN/USAN/INN); Azatadine maleate (USP); Brompheniramine maleate (USP); Cetirizine hydrochloride (JP18/USP); Chlorpheniramine maleate (JP18/USP); Dexchlorpheniramine maleate (USP); Fexofenadine hydrochloride (JP18/USP); Doxepin hydrochloride (USP); Mizolastine (JAN/INN); Diphenylpyraline hydrochloride (JAN); Promethazine teoclate (JAN/INN); Meclizine hydrochloride (JAN/USP); Ketotifen fumarate (JP18/USAN); Carbinoxamine maleate (JAN/USP); Homochlorcyclizine hydrochloride (JP18); Ebastine (JP18/USAN/INN); Diphenylpyraline teoclate (JAN); Difeterol hydrochloride (JAN); Epinastine hydrochloride (JAN); Triprolidine hydrochloride (USP); Mebhydrolin napadisilate (JAN); Enprostil (JAN/USAN/INN); Diphenylimidazole (JAN); Buclizine hydrochloride (USAN); Cyclizine lactate (BAN); Phenindamine tartrate (USAN); Cyproheptadine hydrochloride (JP18/USP); Trimeprazine tartrate (USP); Emedastine difumarate (JP18/USP); Doxylamine succinate (USP); Acrivastine (USAN/INN); Anakinra (USAN/INN); Arbaprostil (USAN/INN); Barmastine (USAN/INN); Bromodiphenhydramine hydrochloride (USP); Promethazine methylenedisalicylate (JAN); Chlorpheniramine polistirex (USAN); Cidoxepin hydrochloride (USAN); Closiramine aceturate (USAN); Cycliramine maleate (USAN); Cyclizine (INN); Cyclizine hydrochloride (USP); Deltibant (USAN/INN); Desloratadine (JAN/USP/INN); Dexbrompheniramine maleate (USP); Dorastine hydrochloride (USAN); Efletirizine dihydrochloride (USAN); Icatibant acetate (JAN/USAN); Icotidine (USAN); Methdilazine (INN); Methdilazine hydrochloride (USP); Noberastine (USAN/INN); Pyroxamine maleate (USAN); Rocastine hydrochloride (USAN); Rotoxamine (USAN/INN); Tazifylline hydrochloride (USAN); Tecastemizole (USAN/INN); Temelastine (USAN/INN); Tesmilifene hydrochloride (USAN); Trimoprostil (USAN/INN); Zolamine hydrochloride (USAN); Alcaftadine (JAN/USAN/INN); Alimemazine (INN); Thenalidine (INN); Chlorphenamine (INN); Histapyrrodine (INN); Oxomemazine (INN); Levocetirizine (USAN/INN); Pyrrobutamine (BAN); Deptropine (INN); Pimethixene (INN); Rupatadine (USAN/INN); Azatadine (INN); Bisulepin; Bisulepin hydrochloride; Brompheniramine (INN); Buclizine (INN); Carbinoxamine (INN); Cetirizine (INN); Cyproheptadine (INN); Deptropine citrate; Dexchlorpheniramine (INN); Dioxopromethazine hydrochloride; Diphenylpyraline (INN); Doxepin (INN); Doxylamine (INN); Embramine (INN); Emedastine (INN); Epinastine (INN); Fexofenadine (INN); Homochlorcyclizine (INN); Ketotifen (INN); Levocetirizine dihydrochloride (USP); Mebhydrolin (INN); Meclozine (BAN); Phenindamine (INN); Promethazine maleate; Rupatadine fumarate (JAN/USAN); Triprolidine (INN); Promethazine hibenzate; Phenyltoloxamine citrate (USP); Bilastine (JAN/INN); Sotrastaurin (USAN/INN); Sotrastaurin acetate (USAN); Difeterol phosphate (JAN); Difeterol (JAN/INN); Carbinoxamine diphenyldisulfonate (JAN); Broizine (JAN); Quifenadine (INN); Sequifenadine; Neflamapimod (USAN/INN); Pegcantratinib (USAN/INN); Isunakinra (USAN/INN); Motugivatrep (JAN/INN); Vorbipiprant (USAN/INN); Vorbipiprant sodium (USAN); Acoltremon (USAN/INN)

[Related pathways]
  Arachidonic acid metabolism; MAPK signaling pathway; Calcium signaling pathway

[References]
  Wang H and Woolf CJ. Pain TRPs. Neuron 46:9-12 (2005) doi:10.1016/j.neuron.2005.03.011
  Levine JD and Alessandri-Haber N. TRP channels: targets for the relief of pain. Biochim Biophys Acta 1772:989-1003 (2007) doi:10.1016/j.bbadis.2007.01.008
  Cheng JK and Ji RR. Intracellular signaling in primary sensory neurons and persistent pain. Neurochem Res 33:1970-8 (2008) doi:10.1007/s11064-008-9711-z
  Julius D. TRP channels and pain. Annu Rev Cell Dev Biol 29:355-84 (2013) doi:10.1146/annurev-cellbio-101011-155833
  Patapoutian A et al. ThermoTRP channels and beyond: mechanisms of temperature sensation. Nat Rev Neurosci 4:529-39 (2003) doi:10.1038/nrn1141
  Dhaka A et al. Trp ion channels and temperature sensation. Annu Rev Neurosci 29:135-61 (2006) doi:10.1146/annurev.neuro.29.051605.112958
  Story GM. The emerging role of TRP channels in mechanisms of temperature and pain sensation. Curr Neuropharmacol 4:183-96 (2006) doi:10.2174/157015906778019482
  Velazquez KT et al. Protein kinase C in pain: involvement of multiple isoforms. Pharmacol Res 55:578-89 (2007) doi:10.1016/j.phrs.2007.04.006
  Zhang X et al. NGF rapidly increases membrane expression of TRPV1 heat-gated ion channels. EMBO J 24:4211-23 (2005) doi:10.1038/sj.emboj.7600893
  Bessac BF and Jordt SE. Breathtaking TRP channels: TRPA1 and TRPV1 in airway chemosensation and reflex control. Physiology (Bethesda) 23:360-70 (2008) doi:10.1152/physiol.00026.2008
  Trevisani M et al. 4-Hydroxynonenal, an endogenous aldehyde, causes pain and neurogenic inflammation through activation of the irritant receptor TRPA1. Proc Natl Acad Sci U S A 104:13519-24 (2007) doi:10.1073/pnas.0705923104
  Latorre R et al. A cool channel in cold transduction. Physiology (Bethesda) 26:273-85 (2011) doi:10.1152/physiol.00004.2011
  Babes A et al. TRPM8, a sensor for mild cooling in mammalian sensory nerve endings. Curr Pharm Biotechnol 12:78-88 (2011) doi:10.2174/138920111793937835
  Loyd DR et al. Serotonergic neuromodulation of peripheral nociceptors. Semin Cell Dev Biol 24:51-7 (2013) doi:10.1016/j.semcdb.2012.09.002
  Grant AD et al. Protease-activated receptor 2 sensitizes the transient receptor potential vanilloid 4 ion channel to cause mechanical hyperalgesia in mice. J Physiol 578:715-33 (2007) doi:10.1113/jphysiol.2006.121111
  Mandadi S et al. Protein kinase C modulation of thermo-sensitive transient receptor potential channels: Implications for pain signaling. J Nat Sci Biol Med 2:13-25 (2011) doi:10.4103/0976-9668.82311
